MNXR166542: reaction in the MetaNetX namespace

Reaction: L-alanyl-D-glutamate + meso-2,6-diaminopimelate = L-alanyl-gamma-D-glutamyl-meso-2,6-diaminopimelate + H2O
Mass and charge balanced.
Compounds:
- L-alanyl-D-glutamate (MNXM3630; chebi:61395), C8H13N2O5, charge -1, SMILES C[C@H]([NH3+])C(=O)N[C@H](CCC(=O)[O-])C(=O)[O-]
- meso-2,6-diaminopimelate (MNXM529; chebi:57791), C7H14N2O4, charge 0, SMILES [NH3+][C@H](CCC[C@H]([NH3+])C(=O)[O-])C(=O)[O-]
- L-alanyl-gamma-D-glutamyl-meso-2,6-diaminopimelate (MNXM726061; chebi:61401), C15H25N4O8, charge -1, SMILES C[C@H]([NH3+])C(=O)N[C@H](CCC(=O)N[C@H](CCC[C@H]([NH3+])C(=O)[O-])C(=O)[O-])C(=O)[O-]
- H2O (WATER; mnx:WATER), H2O, charge 0, SMILES [H]O[H]

The same reaction in each source database:
- Rhea 28398: L-alanyl-gamma-D-glutamyl-meso-2,6-diaminopimelate + H2O = L-alanyl-D-glutamate + meso-2,6-diaminopimelate
